Possible Homo sapiens genes, matched automatically to the figure's text: GSK3B, CTNNB1, MITF

Caption: Potential mechanism by D206008-mediated melanogenesis in B16 cells.Notes: D206008 activates Akt and GSK-3β via phosphorylation and decreases the phosphorylation level of β-catenin, which increases its accumulation in cytoplasm, and subsequent nuclear translocation. This leads to the upregulation of the melanogenic genes TYR, TRP-1, and TRP-2 via MITF. D206008 promoted phosphorylation of Akt and led to increased intracellular p-GSK-3β expression, resulting in the accumulation of the β-catenin in the cytoplasm by inhibiting the phosphorylation of β-catenin, which translocated into the nucleus and activated the transcription of melanogenic genes TYR, TRP-1, and TRP-2 via MITF. D206008 activates Akt and GSK-3β via phosphorylation and decreases the phosphorylation level of β-catenin, which increases its accumulation in cytoplasm, and subsequent nuclear translocation. This leads to the upregulation of the melanogenic genes TYR, TRP-1, and TRP-2 via MITF. D206008-induced melanin synthesis was completely blocked by GSK-3β and Akt inhibitors. D206008-induced melanin synthesis was completely blocked by GSK-3β and Akt inhibitors.Abbreviations: BIO, 6-bromoindirubin-3 ′-oxime; D206008, 5-(morpholino methyl)- 3-phenyl-7H-furo[3,2-g]chromen-7-one; GSK-3β, glycogen synthase kinase-3β; MITF, microphthalmia-associated transcription factor; TYR, tyrosinase.
Paper: Amine derivatives of furocoumarin induce melanogenesis by activating Akt/GSK-3β/β-catenin signal pathway. Deng Zang, et al. Drug Des Devel Ther. 2019;13:623-632. PMC6387609, F7
Pathway figure: Amine derivatives of furocoumarin induce melanogenesis by activating Akt/GSK-3B/Beta-catenin signal pathway
